Pathway figure: Network diagram showing the checkpoint response to uncapped telomeres
Paper: Modelling the checkpoint response to telomere uncapping in budding yeast. C.J Proctor, et al. J R Soc Interface. 2007 Feb 22;4(12):73-90. PMC2358953, F2
Automatic matches of the figure's words to Homo sapiens gene names (unchecked): RAD17, RAD1, RAD9A

Caption: Network diagram showing the checkpoint response to uncapped telomeres. (a) Activation of ExoX and Exo1. ExoX requires Rad24 and Rad17 binding for its activation. Exo1 is activated independent of Rad24 and Rad17, although it may also act on telomeres bound by Rad17 and be activated in a Rad24-dependent manner. (b) Binding of single-stranded DNA (ssDNA) by RPA. Each molecule of RPA requires three units of ssDNA to bind. (c) Activation of checkpoint response via Rad53/Dun1 pathway. Activation of this pathway leads to inhibition of nuclease activity. Dashed line indicates an event, where a threshold level of Mec1RPAssDNA activates a kinase (Rad9Kin) which activates Rad9. (d) Activation of checkpoint response via Chk1 pathway does not affect Exo1. (e) Recovery can take place during S phase or G2/M arrest after single-stranded DNA has been removed. The dashed line indicates an event. When the level of ssDNA is equal to 0, the dummy species ‘recovery’ is set to 1 and the recapping reaction can then occur. See for more details.
